HCMV UL26 to NFKB signaling pathway
KEGG network element N00397, Homo sapiens
Type: Pathogen

Definition:
UL26 -| IKK

Steps:
Step 1: UL26 inhibits IKK (CHUK+IKBKB+IKBKG).

Perturbants:
  K22780 (UL26)  UL26; Cytomegalovirus tegument protein UL26

Genes:
  CHUK; conserved helix-loop-helix ubiquitous kinase (GeneID 1147)
  IKBKB; inhibitor of nuclear factor kappa B kinase subunit beta (GeneID 3551)
  IKBKG; inhibitor of nuclear factor kappa B kinase subunit gamma (GeneID 8517)

Network maps:
  TNF signaling (nt06516)
  Human cytomegalovirus (HCMV) (nt06167)

Pathways:
  Human cytomegalovirus infection (hsa05163)

Diseases:
  Cytomegalovirus infection (H00368)

References:
  Hancock MH and Nelson JA. Modulation of the NFkappab Signalling Pathway by Human Cytomegalovirus. Virology (Hyderabad) 1:104 (2017)
  Mathers C et al. The human cytomegalovirus UL26 protein antagonizes NF-kappaB activation. J Virol 88:14289-300 (2014) doi:10.1128/JVI.02552-14
